NFKBIB (NFKB inhibitor beta)
Homo sapiens, CollecTRI2

Regulator class: transcription cofactor
Content: signed links from curated resources and from text mining of abstracts (ExTRI2); counts in brackets are statements of an increase or a decrease

Activated targets (23):
- CTSL (cathepsin L): ExTRI2 (2 up, 1 down); PMID 12732617, 27508931, 18272519
- ABCB1 (ATP binding cassette subfamily B member 1): ExTRI2; PMID 11960367
- CCL20 (C-C motif chemokine ligand 20): ExTRI2; PMID 16409294
- IL1A (interleukin 1 alpha): ExTRI2 (2 up, 0 down); PMID 32064589
- KIT (KIT proto-oncogene, receptor tyrosine kinase): ExTRI2; PMID 31363162
- IL6 (interleukin 6): ExTRI2 (4 up, 4 down); PMID 34726736, 21646597, 26227166, 36426684, 25908863, 27159257, 15072956
- RELA (RELA proto-oncogene, NF-kB subunit): ExTRI2; PMID 9621019
- CCND1 (cyclin D1): ExTRI2 (2 up, 0 down); PMID 31646521, 26373801, 15481028
- EDN1 (endothelin 1): ExTRI2 (2 up, 0 down); PMID 26342031
- IL10 (interleukin 10): ExTRI2; PMID 36426684
- FASLG (Fas ligand): ExTRI2; PMID 9207123
- BCL3 (BCL3 transcription coactivator): ExTRI2; PMID 19208752
- IL1B (interleukin 1 beta): ExTRI2 (9 up, 3 down); PMID 32064589, 20975042, 28753596, 21646597, 36426684, 25908863
- ABCB4 (ATP binding cassette subfamily B member 4): ExTRI2; PMID 11020383
- RYR1 (ryanodine receptor 1): ExTRI2 (2 up, 0 down); PMID 18272519, 12732617
- VEGFC (vascular endothelial growth factor C): ExTRI2; PMID 29243194
- CXCL3 (C-X-C motif chemokine ligand 3): ExTRI2; PMID 36426684
- PLAU (plasminogen activator, urokinase): NTNU Curated; PMID 1905804
- REL (REL proto-oncogene, NF-kB subunit): ExTRI2; PMID 8627746
- TNF (tumor necrosis factor): ExTRI2 (6 up, 0 down); PMID 20740013, 36426684
- TLR4 (toll like receptor 4): ExTRI2; PMID 30077706
- TNFAIP3 (TNF alpha induced protein 3): ExTRI2; PMID 36426684
- GCLC (glutamate-cysteine ligase catalytic subunit): ExTRI2 (2 up, 0 down); PMID 36426684

Repressed targets (17):
- BIRC7 (baculoviral IAP repeat containing 7): ExTRI2; PMID 26286834
- CCL2 (C-C motif chemokine ligand 2): ExTRI2 (1 up, 3 down); PMID 21646597, 36426684, 16705144
- CCL5 (C-C motif chemokine ligand 5): ExTRI2 (1 up, 1 down); PMID 26227166, 15609310
- CXCL8 (C-X-C motif chemokine ligand 8): ExTRI2 (2 up, 2 down); PMID 9731513, 26227166, 10614789, 11461907
- FN1 (fibronectin 1): ExTRI2; PMID 21646597
- IFNB1 (interferon beta 1): ExTRI2, TRRUST (1 up, 2 down); PMID 10074115
- IL12B (interleukin 12B): ExTRI2 (0 up, 2 down); PMID 25908863
- NFKBIA (NFKB inhibitor alpha): ExTRI2 (1 up, 1 down); PMID 36426684, 21586572
- NOS2 (nitric oxide synthase 2): ExTRI2 (2 up, 3 down); PMID 35745829, 10827092, 10510444, 11582519, 12153521
- PIGR (polymeric immunoglobulin receptor): ExTRI2; PMID 26239418
- PLAUR (plasminogen activator, urokinase receptor): ExTRI2; PMID 26227166
- PRDX2 (peroxiredoxin 2): ExTRI2; PMID 21248284
- PTGS2 (prostaglandin-endoperoxide synthase 2): ExTRI2 (1 up, 1 down); PMID 35745829, 36426684
- SELE (selectin E): ExTRI2; PMID 15917220
- SELP (selectin P): ExTRI2; PMID 23418625
- TIMP1 (TIMP metallopeptidase inhibitor 1): ExTRI2 (0 up, 2 down); PMID 21646597
- VCAM1 (vascular cell adhesion molecule 1): ExTRI2; PMID 21646597, 15975820

Targets with no sign in the literature, given a positive sign by the database's default rules (3):
- PTX3 (pentraxin 3): ExTRI2; PMID 31780874
- BCL2L1 (BCL2 like 1): ExTRI2; PMID 12226754
- APOE (apolipoprotein E): ExTRI2; PMID 26981206
